Pathway: pyridoxal 5'-phosphate biosynthesis
Organism: Bacillus subtilis (strain 168)

Class: Cofactor biosynthesis

Member: Pyridoxal 5'-phosphate synthase subunit PdxS, gene pdxS (BSU00110), UniProt P37527, EC 4.3.3.6
  aldehydo-D-ribose 5-phosphate + D-glyceraldehyde 3-phosphate + L-glutamine = pyridoxal 5'-phosphate + L-glutamate + phosphate + 3 H2O + H(+) [RHEA:31507] PMID:16030023, PMID:17189272, PMID:18260082, PMID:18271580, PMID:18516049
  Evidence for the pathway: by sequence model
Member: Pyridoxal 5'-phosphate synthase subunit PdxT, gene pdxT (BSU00120), UniProt P37528, EC 4.3.3.6, 3.5.1.2
  aldehydo-D-ribose 5-phosphate + D-glyceraldehyde 3-phosphate + L-glutamine = pyridoxal 5'-phosphate + L-glutamate + phosphate + 3 H2O + H(+) [RHEA:31507] PMID:16030023
  L-glutamine + H2O = L-glutamate + NH4(+) [RHEA:15889] PMID:16030023
  Function: Catalyzes the hydrolysis of glutamine to glutamate and ammonia as part of the biosynthesis of pyridoxal 5'-phosphate. The resulting ammonia molecule is channeled to the active site of PdxS.
  Evidence for the pathway: by sequence model
